# PIK3R2, phosphoinositide-3-kinase, regulatory subunit 2 (beta) (Homo sapiens)

Lipid-related gene in the LIPID MAPS Proteome Database (LMP001560). Gene ID 5296. UniProt O00459.

Synonyms: MPPH; MPPH1; P85B; p85; p85-BETA
Alternate names: phosphatidylinositol 3-kinase regulatory subunit beta; PI3-kinase subunit p85-beta; PI3K regulatory subunit beta; ptdIns-3-kinase regulatory subunit p85-beta; phosphatidylinositol 3-kinase 85 kDa regulatory subunit beta; phosphatidylinositol 3-kinase, regulatory subunit, polypeptide 2 (p85 beta)
Map Location: 19q13.2-q13.4
Summary: Phosphatidylinositol 3-kinase (PI3K) is a lipid kinase that phosphorylates phosphatidylinositol and similar compounds, creating second messengers important in growth signaling pathways. PI3K functions as a heterodimer of a regulatory and a catalytic subunit. The protein encoded by this gene is a regulatory component of PI3K. Two transcript variants, one protein coding and the other non-protein coding, have been found for this gene. [provided by RefSeq, Dec 2012]
Disease: Megalencephaly-polymicrogyria-polydactyly-hydrocephalus syndrome 1 (MPPH1) [MIM
Function: Regulatory subunit of phosphoinositide-3-kinase (PI3K), a kinase that phosphorylates PtdIns(4,5)P2 (Phosphatidylinositol 4,5-bisphosphate) to generate phosphatidylinositol 3,4,5- trisphosphate (PIP3). PIP3 plays a key role by recruiting PH domain-containing proteins to the membrane, including AKT1 and PDPK1, activating signaling cascades involved in cell growth, survival, proliferation, motility and morphology. Binds to activated (phosphorylated) protein-tyrosine kinases, through its SH2 domain, and acts as an adapter, mediating the association of the p110 catalytic unit to the plasma membrane. Indirectly regulates autophagy (PubMed:23604317).
Ptm: Phosphorylated in response to signaling from activated receptor-type protein kinases (PubMed:19690332, PubMed:20068231). Dephosphorylated by PTPRJ (PubMed:18348712). Dephosphorylated at Tyr-655 by PTPN13. Phosphorylation of Tyr-655 impairs while its dephosphorylation promotes interaction with FBXL2 and SCF(FBXL2)- mediated polyubiquitination (PubMed:23604317). {ECO
Ptm: Ubiquitinated. Polyubiquitination by the SCF(FBXL2) complex probably promotes proteasomal degradation of PIK3R2.
Similarity: Belongs to the PI3K p85 subunit family.
Similarity: Contains 1 Rho-GAP domain. {ECO
Similarity: Contains 1 SH3 domain. {ECO
Similarity: Contains 2 SH2 domains. {ECO
Subunit: Heterodimer of a regulatory subunit PIK3R2 and a p110 catalytic subunit (PIK3CA, PIK3CB or PIK3CD) (PubMed:23604317). Interacts with AXL (PubMed:9178760). Interacts with FLT1 (tyrosine-phosphorylated) and FLT4 (tyrosine-phosphorylated) (PubMed:9600074, PubMed:15102829). Interacts with NYAP1, NYAP2 and MYO16 (By similarity). Interacts with FBXL2; PIK3R2 is a substrate of the SCF(FBXL2) complex (PubMed:23604317). Interacts with PTPN13; dephosphorylates PIK3R2 (PubMed:23604317). {ECO
KEGG pathways: AMPK signaling pathway; cAMP signaling pathway; cGMP-PKG signaling pathway; Signaling pathways regulating pluripotency of stem cells
GO function: phosphatidylinositol 3-kinase regulator activity (IEA); receptor tyrosine kinase binding (IPI)
GO process: blood coagulation (TAS); epidermal growth factor receptor signaling pathway (TAS); Fc-epsilon receptor signaling pathway (TAS); Fc-gamma receptor signaling pathway involved in phagocytosis (TAS); fibroblast growth factor receptor signaling pathway (TAS); innate immune response (TAS); insulin receptor signaling pathway (TAS); leukocyte migration (TAS); neurotrophin TRK receptor signaling pathway (TAS); phosphatidylinositol-3-phosphate biosynthetic process (ISS); phosphatidylinositol biosynthetic process (TAS); phosphatidylinositol-mediated signaling (TAS); phospholipid metabolic process (TAS); regulation of small GTPase mediated signal transduction (TAS); small GTPase mediated signal transduction (TAS); small molecule metabolic process (TAS); T cell receptor signaling pathway (TAS)
GO component: cytosol (TAS); phosphatidylinositol 3-kinase complex (IEA)
Domains: PI3 kinase, P85 regulatory subunit; Rho GTPase activation protein; Rho GTPase-activating protein domain; SH2 domain; SH3_domain